Hydrogen sulfide biosynthesis: steps and enzymes across species

Class: Sulfur metabolism. Curated in 402 organisms.

Members:
- Carbon disulfide hydrolase (EC 3.13.1.5), 4 proteins: carbon disulfide + 2 H2O = 2 hydrogen sulfide + CO2 + 2 H(+)

Sub-pathway: sulfite from sulfate
Members:
- Adenosine 5'-phosphosulfate reductase (EC 1.8.4.10), 57 proteins: [thioredoxin]-disulfide + sulfite + AMP + 2 H(+) = adenosine 5'-phosphosulfate + [thioredoxin]-dithiol
- Adenosine 5'-phosphosulfate reductase 1 (EC 1.8.4.10), 1 protein: [thioredoxin]-disulfide + sulfite + AMP + 2 H(+) = adenosine 5'-phosphosulfate + [thioredoxin]-dithiol
- Adenosine 5'-phosphosulfate reductase 2 (EC 1.8.4.10), 1 protein: [thioredoxin]-disulfide + sulfite + AMP + 2 H(+) = adenosine 5'-phosphosulfate + [thioredoxin]-dithiol
Step 1 of 3:
- Sulfate adenylyltransferase subunit 2 (EC 2.7.7.4), 207 proteins: sulfate + ATP + H(+) = adenosine 5'-phosphosulfate + diphosphate
- Sulfate adenylyltransferase (EC 2.7.7.4), 112 proteins: sulfate + ATP + H(+) = adenosine 5'-phosphosulfate + diphosphate
- Sulfate adenylyltransferase subunit 1 (EC 2.7.7.4), 98 proteins: sulfate + ATP + H(+) = adenosine 5'-phosphosulfate + diphosphate
- Bifunctional enzyme CysN/CysC (EC 2.7.7.4, 2.7.1.25), 6 proteins: sulfate + ATP + H(+) = adenosine 5'-phosphosulfate + diphosphate; adenosine 5'-phosphosulfate + ATP = 3'-phosphoadenylyl sulfate + ADP + H(+)
- Sulfate adenylyltransferase subunit 2 1 (EC 2.7.7.4), 4 proteins: sulfate + ATP + H(+) = adenosine 5'-phosphosulfate + diphosphate
- Sulfate adenylyltransferase subunit 2 2 (EC 2.7.7.4), 4 proteins: sulfate + ATP + H(+) = adenosine 5'-phosphosulfate + diphosphate
- ATP sulfurylase 1, chloroplastic (EC 2.7.7.4), 1 protein: sulfate + ATP + H(+) = adenosine 5'-phosphosulfate + diphosphate
- ATP sulfurylase 2 (EC 2.7.7.4), 1 protein: sulfate + ATP + H(+) = adenosine 5'-phosphosulfate + diphosphate
- ATP-sulfurylase 3, chloroplastic (EC 2.7.7.4), 1 protein: sulfate + ATP + H(+) = adenosine 5'-phosphosulfate + diphosphate
- ATP sulfurylase 4, chloroplastic (EC 2.7.7.4), 1 protein: sulfate + ATP + H(+) = adenosine 5'-phosphosulfate + diphosphate
- Probable sulfate adenylyltransferase (EC 2.7.7.4), 1 protein: sulfate + ATP + H(+) = adenosine 5'-phosphosulfate + diphosphate
- Probable bifunctional SAT/APS kinase 1 (EC 2.7.1.25, 2.7.7.4), 1 protein: sulfate + ATP + H(+) = adenosine 5'-phosphosulfate + diphosphate; adenosine 5'-phosphosulfate + ATP = 3'-phosphoadenylyl sulfate + ADP + H(+)
- Probable bifunctional SAT/APS kinase 2 (EC 2.7.1.25, 2.7.7.4), 1 protein: sulfate + ATP + H(+) = adenosine 5'-phosphosulfate + diphosphate; adenosine 5'-phosphosulfate + ATP = 3'-phosphoadenylyl sulfate + ADP + H(+)
- Probable bifunctional SAT/APS kinase (EC 2.7.7.4, 2.7.1.25), 1 protein: sulfate + ATP + H(+) = adenosine 5'-phosphosulfate + diphosphate; adenosine 5'-phosphosulfate + ATP = 3'-phosphoadenylyl sulfate + ADP + H(+)
Step 2 of 3:
- Adenylyl-sulfate kinase (EC 2.7.1.25), 120 proteins: adenosine 5'-phosphosulfate + ATP = 3'-phosphoadenylyl sulfate + ADP + H(+)
- Probable adenylyl-sulfate kinase (EC 2.7.1.25), 9 proteins: adenosine 5'-phosphosulfate + ATP = 3'-phosphoadenylyl sulfate + ADP + H(+)
- Bifunctional enzyme CysN/CysC (EC 2.7.7.4, 2.7.1.25), 6 proteins: sulfate + ATP + H(+) = adenosine 5'-phosphosulfate + diphosphate; adenosine 5'-phosphosulfate + ATP = 3'-phosphoadenylyl sulfate + ADP + H(+)
- Adenylyl-sulfate kinase 1, chloroplastic (EC 2.7.1.25), 1 protein: adenosine 5'-phosphosulfate + ATP = 3'-phosphoadenylyl sulfate + ADP + H(+)
- Adenylyl-sulfate kinase 2, chloroplastic (EC 2.7.1.25), 1 protein: adenosine 5'-phosphosulfate + ATP = 3'-phosphoadenylyl sulfate + ADP + H(+)
- Adenylyl-sulfate kinase 3 (EC 2.7.1.25), 1 protein: adenosine 5'-phosphosulfate + ATP = 3'-phosphoadenylyl sulfate + ADP + H(+)
- Adenylyl-sulfate kinase 4, chloroplastic (EC 2.7.1.25), 1 protein: adenosine 5'-phosphosulfate + ATP = 3'-phosphoadenylyl sulfate + ADP + H(+)
- Adenylyl-sulfate kinase, chloroplastic (EC 2.7.1.25), 1 protein: adenosine 5'-phosphosulfate + ATP = 3'-phosphoadenylyl sulfate + ADP + H(+)
- Probable bifunctional SAT/APS kinase 1 (EC 2.7.1.25, 2.7.7.4), 1 protein: sulfate + ATP + H(+) = adenosine 5'-phosphosulfate + diphosphate; adenosine 5'-phosphosulfate + ATP = 3'-phosphoadenylyl sulfate + ADP + H(+)
- Probable bifunctional SAT/APS kinase 2 (EC 2.7.1.25, 2.7.7.4), 1 protein: sulfate + ATP + H(+) = adenosine 5'-phosphosulfate + diphosphate; adenosine 5'-phosphosulfate + ATP = 3'-phosphoadenylyl sulfate + ADP + H(+)
- Probable bifunctional SAT/APS kinase (EC 2.7.7.4, 2.7.1.25), 1 protein: sulfate + ATP + H(+) = adenosine 5'-phosphosulfate + diphosphate; adenosine 5'-phosphosulfate + ATP = 3'-phosphoadenylyl sulfate + ADP + H(+)
Step 3 of 3:
- Phosphoadenosine 5'-phosphosulfate reductase (EC 1.8.4.8), 96 proteins: [thioredoxin]-disulfide + sulfite + adenosine 3',5'-bisphosphate + 2 H(+) = [thioredoxin]-dithiol + 3'-phosphoadenylyl sulfate
- Phosphoadenosine phosphosulfate reductase (EC 1.8.4.8), 2 proteins: [thioredoxin]-disulfide + sulfite + adenosine 3',5'-bisphosphate + 2 H(+) = [thioredoxin]-dithiol + 3'-phosphoadenylyl sulfate
- Probable phosphoadenosine phosphosulfate reductase (EC 1.8.4.8), 1 protein: [thioredoxin]-disulfide + sulfite + adenosine 3',5'-bisphosphate + 2 H(+) = [thioredoxin]-dithiol + 3'-phosphoadenylyl sulfate

Sub-pathway: hydrogen sulfide from sulfite (NADPH route)
Step 1 of 1:
- Sulfite reductase [NADPH] hemoprotein beta-component (EC 1.8.1.2), 172 proteins: hydrogen sulfide + 3 NADP(+) + 3 H2O = sulfite + 3 NADPH + 4 H(+)
- Sulfite reductase [NADPH] flavoprotein alpha-component (EC 1.8.1.2), 57 proteins: hydrogen sulfide + 3 NADP(+) + 3 H2O = sulfite + 3 NADPH + 4 H(+)
- Sulfite reductase [NADPH] hemoprotein beta-component 1 (EC 1.8.1.2), 2 proteins: hydrogen sulfide + 3 NADP(+) + 3 H2O = sulfite + 3 NADPH + 4 H(+)
- Sulfite reductase [NADPH] hemoprotein beta-component 2 (EC 1.8.1.2), 2 proteins: hydrogen sulfide + 3 NADP(+) + 3 H2O = sulfite + 3 NADPH + 4 H(+)
- Sulfite reductase [NADPH] subunit beta (EC 1.8.1.2), 2 proteins: hydrogen sulfide + 3 NADP(+) + 3 H2O = sulfite + 3 NADPH + 4 H(+)
- Putative sulfite reductase [NADPH] hemoprotein beta-component (EC 1.8.1.2), 1 protein: hydrogen sulfide + 3 NADP(+) + 3 H2O = sulfite + 3 NADPH + 4 H(+)
- Probable sulfite reductase [NADPH] flavoprotein component (EC 1.8.1.2), 1 protein: hydrogen sulfide + 3 NADP(+) + 3 H2O = sulfite + 3 NADPH + 4 H(+)
- Sulfite reductase [NADPH] flavoprotein component (EC 1.8.1.2), 1 protein: hydrogen sulfide + 3 NADP(+) + 3 H2O = sulfite + 3 NADPH + 4 H(+)
